Organism: Saccharomyces cerevisiae S288C
EC: 2.7.11.1
General function: peptidyl-serine phosphorylation
Specific function: Serine/threonine-protein kinase which may phosphorylate the same targets substrates as PKH1 and PKH2, 2 upstream activators of PKC1.

Pathways:
Stress-activated signalling pathways: cell wall stress test 1 (PW007861)

Gene Ontology:
Function: MAPK cascade involved in cell wall organization or biogenesis; protein kinase activity; ATP binding; nucleus; cytoplasm; protein serine/threonine kinase activity; peptidyl-serine phosphorylation

Protein: Serine/threonine-protein kinase PKH3 (PKH3, YDR466W, UniProt Q03306); also called Pkb-activating kinase homolog 3